Curated chemical-gene interactions, Comparative Toxicogenomics Database
Organism: Bos taurus

The compound results in increased expression of mRNA:
- HMOX1 (PMID 16209660)

Interactions in context:
- Dinitrochlorobenzene inhibits the reaction [the compound results in increased expression of HMOX1 mRNA] (PMID 16209660)
- TXNRD1 protein affects the reaction [the compound results in increased expression of HMOX1 mRNA] (PMID 16209660)
- the compound inhibits the reaction [Sodium Selenite results in decreased expression of ICAM1 mRNA] (PMID 18045545)
- the compound inhibits the reaction [Sodium Selenite results in decreased expression of ICAM1 protein] (PMID 18045545)

Compound: 15-hydroperoxy-5,8,11,13-eicosatetraenoic acid (MeSH C025086)
